Text mining of the figure suggests these Homo sapiens genes: CTNNB1, KLF4, CTBP1, CTBP2, RCOR1, ZNF750, PPL, PKP1, RBBP8, HOMER3, KDM1A, MYOG, MYBPH, MYL4, KLF5, MYOM2, ECM1, HDAC1, SPINK5, CDSN, FLG, PPARG

Caption: Molecular pathways regulated by ZNFs in physiological conditions. (a) ZNF750 regulates keratinocytes terminal differentiation by interacting with KLF4 and chromatin regulators. This interaction leads to the positive regulation of genes (PPL, PKP1) involved in differentiation. In addition, ZNF750 interacts with KDM1A and negatively regulates progenitor gene expression (RBBP8, HOMER3). ZNF750 directly regulates the expression of KLF4, which subsequently modulates the expression of the indicated genes. (b) KLF4 regulates epithelial cell differentiation by interacting with β-catenin and repressing the WNT signalling pathway. (c) KLF5 is involved in myoblast differentiation, acting as a co-factor for MyoD. This action leads to the upregulation of the indicated genes. (d) The presence of SLUG on the PPARG promoter reduces HDAC1 recruitment, leading to C/EBP-mediated activation of PPARG expression. This effect promotes adipogenesis.
Paper: Zinc-finger proteins in health and disease. Matteo Cassandri, et al. Cell Death Discov. 2017;3:17071. PMC5683310, Figure 2
Pathway figure: Molecular pathways regulated by ZNFs in physiological conditions
